Type: synthetic organic

Targets:
FKBP prolyl isomerase 1A [FKBP1A] (inhibitor; pIC50 6.9; human; PMID 22455398)
FKBP prolyl isomerase 4 [FKBP4] (inhibitor; pIC50 5.0; human; PMID 22455398)
FKBP prolyl isomerase 5 [FKBP5] (inhibitor; pIC50 5.2; human; PMID 22455398)

Ligand: SLF